iJO1366: Folate Metabolism
Organism: Escherichia coli str. K-12 substr. MG1655
9 reactions and 10 genes.

reaction | equation | compartment | EC | gene rule | PMID
GCALDD: Glycolaldehyde dehydrogenase | Glycolaldehyde + H2O + NAD+ → Glycolate + 2 H+ + NADH | cytosol | 1.2.1.21 | aldA [b1415] | -
FOMETRi: Aminomethyltransferase | 5-Formyltetrahydrofolate + H+ → H2O + 5,10-Methenyltetrahydrofolate | cytosol | 2.1.2.10 | fau [b2912] | -
MTHFC: Methenyltetrahydrofolate cyclohydrolase | H2O + 5,10-Methenyltetrahydrofolate ⇌ 10-Formyltetrahydrofolate + H+ | cytosol | 3.5.4.9, 1.5.1.15 | folD [b0529] | -
FTHFD: Formyltetrahydrofolate deformylase | 10-Formyltetrahydrofolate + H2O → Formate + H+ + 5,6,7,8-Tetrahydrofolate | cytosol | 3.5.1.10 | purU [b1232] | -
FTHFLi: Formate-tetrahydrofolate ligase | ATP + Formate + 5,6,7,8-Tetrahydrofolate → 10-Formyltetrahydrofolate + ADP + Phosphate | cytosol | 6.3.4.3 | - | -
GLYCL: Glycine Cleavage System | Glycine + NAD+ + 5,6,7,8-Tetrahydrofolate → CO2 + 5,10-Methylenetetrahydrofolate + NADH + Ammonium | cytosol | 1.4.4.2, 1.8.1.4, 2.1.2.10 | gcvH [b2904] and gcvP [b2903] and gcvT [b2905] and lpd [b0116] | -
MTHFD: Methylenetetrahydrofolate dehydrogenase (NADP) | 5,10-Methylenetetrahydrofolate + NADP+ ⇌ 5,10-Methenyltetrahydrofolate + NADPH | cytosol | 1.5.1.5 | folD [b0529] | -
THFAT: Tetrahydrofolate aminomethyltransferase | H2O + 5,10-Methenyltetrahydrofolate → 5-Formyltetrahydrofolate + H+ | cytosol | 2.1.2.10 | glyA [b2551] | -
MTHFR2: 5,10-methylenetetrahydrofolate reductase (NADH) | 2 H+ + 5,10-Methylenetetrahydrofolate + NADH → 5-Methyltetrahydrofolate + NAD+ | cytosol | 1.5.1.20 | metF [b3941] | -